5-((2,6-dichlorobenzyl)sulfonyl)-3-((3,5-dimethyl-4-((2-(pyrrolidin-1-ylmethyl)pyrrolidin-1-yl)carbonyl)-1H-pyrrol-2-yl)methylene)-1,3-dihydro-2H-indol-2-one
Mus musculus, Comparative Toxicogenomics Database, MeSH C480541

Effects on cell and tissue processes:
- 5-((2,6-dichlorobenzyl)sulfonyl)-3-((3,5-dimethyl-4-((2-(pyrrolidin-1-ylmethyl)pyrrolidin-1-yl)carbonyl)-1H-pyrrol-2-yl)methylene)-1,3-dihydro-2H-indol-2-one results in increased positive regulation of cell death, in Mammary Glands, Animal, Cells, Cultured (PMID 25330770)
